Tryptophan degradation via kynurenine
Saccharomyces cerevisiae pathway, WikiPathways WP452
Classified as: kynurenine metabolic pathway

While Saccharomyces cerevisiae can use most amino acids as their sole nitrogen source, they can only use a few amino acids as a carbon source to support growth (CITS:[Large86][Cooper82]).  This is in contrast to most eukaryotes and some fungi, which can metabolize amino acids completely, utilizing them as sole sources of carbon and nitrogen (CITS:[Stryer88][Large 86]). S. cerevisiae degrade the aromatic amino acids (tryptophan, phenylalanine, and tyrosine) and the branched-chain amino acids (valine, leucine, and iso-leucine) via the Ehrlich pathway (CITS:[Sentheshanmuganathan60][10989420]).  This pathway is comprised of the following steps:  1) deamination of the amino acid to the corresponding alpha-keto acid; 2) decarboxylation of the resulting alpha-keto acid to the respective aldehyde; and, 3) reduction of the aldehyde to form the corresponding long chain or complex alcohol, known as a fusel alcohol or fusel oil (CITS:[10989420][Large 86]).  Fusel alcohols are important flavor and aroma compounds in yeast-fermented food products and beverages (as reported in (CITS:[9546164]).  The primary aminotransferase in tryptophan degradation is postulated to be Aro9p (CITS:[6763508]).  In vitro studies demonstrated that Aro9p is active with phenylpyruvate, pyruvate, or p-hydroxyphenylpyruvate, but not 2-oxoglutarate as the amino acceptor (CITS:[6763508]).  Aro9p is induced by aromatic amino acids and is subject to nitrogen regulation (CITS:[6763508][10207060]). The decarboxylase encoding gene ARO10 appears to be transcriptionally regulated in a similar fashion(CITS:[10207060]).  Gap1p, a general amino acid permease,  and Wap1p, an inducible amino acid permease with wide substrate specificity, appear to be the main uptake systems for utilizing aromatic amino acids (CITS:[10207060]). 
Source: SGD pathways

How the pathway is wired:
- L-tryptophan => L-formylkynurenine (also taking part, side not shown in the drawing: O₂; catalysed by BNA2)
- L-formylkynurenine + H₂O => kynurenine + formate (catalysed by BNA3)
- kynurenine => 3-hydroxy-L-kynurenine (also taking part, side not shown in the drawing: (NADPH, O₂), (NADP, H₂O); catalysed by BNA4)
- 3-hydroxy-L-kynurenine + H₂O => 3-hydroxyanthranilate + L-alanine (catalysed by BNA5)
- 3-hydroxyanthranilate => 2-Amino-3-carboxymuconate semialdehyde (also taking part, side not shown in the drawing: O₂; catalysed by BNA1)
- 2-Amino-3-carboxymuconate semialdehyde => quinolinate + H₂O
- quinolinate + PRPP => nicotinate nucleotide + (pyrophosphate, CO₂) (catalysed by BNA6)

Members (6): BNA2, BNA3, BNA1, BNA5, BNA4, BNA6

Compounds: NADP, quinolinate, pyrophosphate, L-formylkynurenine, CO₂, formate, 3-hydroxyanthranilate, PRPP, L-alanine, H₂O, NADPH, kynurenine, 2-Amino-3-carboxymuconate semialdehyde, O₂, L-tryptophan, 3-hydroxy-L-kynurenine

Diagram labels: spontaneous
References:
- Panozzo C et al. (2002) Aerobic and anaerobic NAD+ metabolism in Saccharomyces cerevisiae. FEBS Lett. PMID 12062417